Data on one enzyme class from the literature (BRENDA) (part 6 of 13)

Yamada, M.; Hayashi, K.; Ikeda, S.; Tsutsui, K.; Tsutsui, K.; Ito, T.; Iinuma, M.; Nozaki, H. Inhibitory activity of plant stilbene oligomers against DNA topoisomerase II (2006), Biol. Pharm. Bull., 29, 1504-1507.
Organisms: Homo sapiens
Inhibitors (-): (1R,1'R,6S,6'S,7R,7'R,11bR,11b'R)-1,1',7,7'-tetrakis(4-hydroxyphenyl)-1,1',6,6',7,7',11b,11b'-octahydro-6,6'-bi-2-oxadibenzo[cd,h]azulene-4,4',8,8',10,10'-hexol (comparison with inhibition of HindIII enzyme); (1R,1'R,6S,6'S,7S,7'S,11bR,11b'R)-1,1',7,7'-tetrakis(4-hydroxyphenyl)-1,1',6,6',7,7',11b,11b'-octahydro-6,6'-bi-2-oxadibenzo[cd,h]azulene-4,4',8,8',10,10'-hexol (comparison with inhibition of HindIII enzyme); (2R,2'S,3'S)-3'-(3,5-dihydroxyphenyl)-2,2'-bis(4-hydroxyphenyl)-4-[(E)-2-(4-hydroxyphenyl)ethenyl]-2,2',3,3'-tetrahydro-3,4'-bi-1-benzofuran-6,6'-diol (comparison with inhibition of HindIII enzyme); (2R,3S)-2-(3,5-dihydroxyphenyl)-1-[(S)-hydroxy(4-hydroxyphenyl)methyl]-3-(4-hydroxyphenyl)-2,3-dihydro-1H-indene-4,6-diol (comparison with inhibition of HindIII enzyme); (3R,4R,4aS,5S,9bS,10S)-4-(3,5-dihydroxyphenyl)-3,5,10-tris(4-hydroxyphenyl)-3,4,4a,5,9b,10-hexahydro-11-oxabenzo[5,6]cyclohepta[1,2,3,4-jkl]-as-indacene-2,6,8-triol (comparison with inhibition of HindIII enzyme); (3S,4S,4aR,5S,9bS,10S)-4-(3,5-dihydroxyphenyl)-3,5,10-tris(4-hydroxyphenyl)-3,4,4a,5,9b,10-hexahydro-11-oxabenzo[5,6]cyclohepta[1,2,3,4-jkl]-as-indacene-2,6,8-triol (comparison with inhibition of HindIII enzyme); (4bR,5R,9S,10S,11R,12R)-10-(3,5-dihydroxyphenyl)-5,9,12-tris(4-hydroxyphenyl)-4b,5,9,10,11,12-hexahydrobenzo[6,7]cyclohepta[1,2,3-cd]furo[3,2-f][1]benzofuran-1,3,11-triol (comparison with inhibition of HindIII enzyme); alpha-viniferin-13-O-beta-glucopyranoside (comparison with inhibition of HindIII enzyme); daunorubicin (comparison with inhibition of HindIII enzyme); hemsleyanol (comparison with inhibition of HindIII enzyme)
IC50: 1 mM for hemsleyanol (pH 7.9, 30°C); 3 mM for (3R,4R,4aS,5S,9bS,10S)-4-(3,5-dihydroxyphenyl)-3,5,10-tris(4-hydroxyphenyl)-3,4,4a,5,9b,10-hexahydro-11-oxabenzo[5,6]cyclohepta[1,2,3,4-jkl]-as-indacene-2,6,8-triol (pH 7.9, 30°C); 4 mM for alpha-viniferin-13-O-beta-glucopyranoside (pH 7.9, 30°C); 4 mM for (1R,1'R,6S,6'S,7S,7'S,11bR,11b'R)-1,1',7,7'-tetrakis(4-hydroxyphenyl)-1,1',6,6',7,7',11b,11b'-octahydro-6,6'-bi-2-oxadibenzo[cd,h]azulene-4,4',8,8',10,10'-hexol (pH 7.9, 30°C); 5 mM for (4bR,5R,9S,10S,11R,12R)-10-(3,5-dihydroxyphenyl)-5,9,12-tris(4-hydroxyphenyl)-4b,5,9,10,11,12-hexahydrobenzo[6,7]cyclohepta[1,2,3-cd]furo[3,2-f][1]benzofuran-1,3,11-triol (pH 7.9, 30°C); 5 mM for (2R,2'S,3'S)-3'-(3,5-dihydroxyphenyl)-2,2'-bis(4-hydroxyphenyl)-4-[(E)-2-(4-hydroxyphenyl)ethenyl]-2,2',3,3'-tetrahydro-3,4'-bi-1-benzofuran-6,6'-diol (pH 7.9, 30°C); 6 mM for (1R,1'R,6S,6'S,7R,7'R,11bR,11b'R)-1,1',7,7'-tetrakis(4-hydroxyphenyl)-1,1',6,6',7,7',11b,11b'-octahydro-6,6'-bi-2-oxadibenzo[cd,h]azulene-4,4',8,8',10,10'-hexol (pH 7.9, 30°C); 6 mM for (3S,4S,4aR,5S,9bS,10S)-4-(3,5-dihydroxyphenyl)-3,5,10-tris(4-hydroxyphenyl)-3,4,4a,5,9b,10-hexahydro-11-oxabenzo[5,6]cyclohepta[1,2,3,4-jkl]-as-indacene-2,6,8-triol (pH 7.9, 30°C); 7 mM for (2R,3S)-2-(3,5-dihydroxyphenyl)-1-[(S)-hydroxy(4-hydroxyphenyl)methyl]-3-(4-hydroxyphenyl)-2,3-dihydro-1H-indene-4,6-diol (pH 7.9, 30°C); 8.5 mM for daunorubicin (pH 7.9, 30°C)

Rhee, H.K.; Park, H.J.; Lee, S.K.; Lee, C.O.; Choo, H.Y. Synthesis, cytotoxicity, and DNA topoisomerase II inhibitory activity of benzofuroquinolinediones (2007), Bioorg. Med. Chem., 15, 1651-1658.
Organisms: Homo sapiens
Inhibitors (-): 2-chloro-3-[2-(dimethylamino)isopropoxy]benzo-[b]naphtho[2,3-d]furan-6,11-dione (0.05 mM, 88% inhibition. Comparison of cytotoxicity against various human cancer cells); 3-[2-(diethylamino)ethoxy]benzo[b]naphtho[2,3-d]-furan-6,11-dione (0.05 mM, 91% inhibition. Comparison of cytotoxicity against various human cancer cells); 3-[2-(dimethylamino)isopropoxy]benzo[b]naphtho[2,3-d]furan-6,11-dione (0.05 mM, 84% inhibition. Comparison of cytotoxicity against various human cancer cells); 3-[2-(dimethylamino)propoxy]benzo[b]naphtho[2,3-d]furan-6,11-dione (0.05 mM, 100% inhibition. Comparison of cytotoxicity against various human cancer cells); 8-(2-(diethylamino)ethoxy)benzofuro[3,2-g]quinoline-5,11-dione (0.05 mM, 100% inhibition. Comparison of cytotoxicity against various human cancer cells); doxorubicin (0.05 mM, 100% inhibition); etoposide (0.05 mM, 100% inhibition)
IC50: 0.00068 mM for 8-(2-(diethylamino)ethoxy)benzofuro[3,2-g]quinoline-5,11-dione; 0.00119 mM for 3-[2-(dimethylamino)propoxy]benzo[b]naphtho[2,3-d]furan-6,11-dione; 0.0784 mM for etoposide
Source tissue: A-549 cell; HCT-116 cell; HL-60 cell; HT-1080 cell; SK-MEL-2 cell; SK-OV-3 cell; SNU-638 cell; XF-498 cell

Basnet, A.; Thapa, P.; Karki, R.; Na, Y.; Jahng, Y.; Jeong, B.S.; Jeong, T.C.; Lee, C.S.; Lee, E.S. 2,4,6-Trisubstituted pyridines: Synthesis, topoisomerase I and II inhibitory activity, cytotoxicity, and structure-activity relationship (2007), Bioorg. Med. Chem., 15, 4351-4359.
Organisms: Homo sapiens
Inhibitors (-): 4-(furan-3-yl)-6-(thiophene-2-yl)-[2,4']-bipyridyl (significant inhibitory effects on human DNA Topo II at 20 microM and 100 microM concentration); 4-(furan-3-yl)-6-(thiophene-3-yl)-[2,4']-bipyridyl (significant inhibitory effects on human DNA Topo II at 20 microM and 100 microM concentration); 4-(thiophene-3-yl)-6-(thiophene-2-yl)-[2,2']-bipyridyl (weak inhibitory effects on human DNA Topo II compared to etoposide); 4-(thiophene-3-yl)-6-(thiophene-2-yl)-[2,4']-bipyridyl (weak inhibitory effects on human DNA Topo II when compared to etoposide); 6'-(thiophene-2-yl)-[3,4',2',4'']-terpyridine (significant inhibitory effects on human DNA Topo II at 20 microM and 100 microM concentration); 6'-(thiophene-2-yl)-[4,2',4',4'']-terpyridine (significant inhibitory effects on human DNA Topo II at 20 microM and 100 microM concentration); 6-(furan-2-yl)-4-(furan-3-yl)-[2,2']-bipyridyl (significant inhibitory effects on human DNA Topo II at 20 microM and 100 microM concentration); 6-(furan-2-yl)-4-(furan-3-yl)-[2,4']-bipyridyl (significant inhibitory effects on human DNA Topo II at 20 microM and 100 microM concentration); 6-(furan-2-yl)-4-(thiophene-2-yl)-[2,4']-bipyridyl (weak inhibitory effects on human DNA Topo II compared to etoposide); 6-(furan-2-yl)-4-(thiophene-3-yl)-[2,4']-bipyridyl (significant inhibitory effects on human DNA Topo II at 20 microM and 100 microM concentration); 6-(furan-2-yl)-[3,4',2',4'']-terpyridine (weak inhibitory effects on human DNA Topo II compared to etoposide); etoposide (Topoisomerase II inhibitor added for measuring the inhibition of DNA relaxation)
Application: pharmacology (Topo II have been attractive targets for design of antitumor agents)

Bender, R.P.; Osheroff, N. Mutation of cysteine residue 455 to alanine in human topoisomerase IIalpha confers hypersensitivity to quinones: enhancing DNA scission by closing the N-terminal protein gate (2007), Chem. Res. Toxicol., 20, 975-981.
Organisms: Homo sapiens
Inhibitors (-): 1,4-benzoquinone (inhibition by blocking the N-terminal gate of enzyme); 2-(4-chlorophenyl)benzo-1,4-quinone (inhibition by blocking the N-terminal gate of enzyme)
Variants: C455A (mutant is 1.5fold more sensitive to 1,4-benzoquinone and 2-(4-chlorophenyl)benzo-1,4-quinone, but shows wild-type sensitivity to traditional topoisomerase II poisons)

Forterre, P.; Mirambeau, G.; Jaxel, C.; Nadal, M.; Duguet, M. High positive supercoiling in vitro catalyzed by an ATP and polyethylene glycol-stimulated topoisomerase from Sulfolobus acidocaldarius (1985), EMBO J., 4, 2123-2128.
Organisms: Sulfolobus acidocaldarius
Substrates and products: negatively supercoiled DNA + ATP + H2O -> positively supercoiled DNA + ADP + phosphate (the enzyme catalyzes positive supercoiling either from negatively supercoiled, or from relaxed DNA); relaxed DNA + ATP + H2O -> positively supercoiled DNA + ADP + phosphate (the enzyme catalyzes positive supercoiling either from negatively supercoiled, or from relaxed DNA)
Metals and ions: K+ (ATP-dependent positive supercoiling is optimal at high temperature 75°C in the presence of 5-10 mM Mg2+ and 20-60 mM K+); Mg2+ (ATP-dependent positive supercoiling is optimal at high temperature 75°C in the presence of 5-10 mM Mg2+ and 20-60 mM K+)
Activators (+): adenosine 5'-O-(3-thiotriphosphate) (nonhydrolyzable ATP analogue sustains production of positive supercoils, but to a lesser extent, suggesting that ATP hydrolysis is necessary for efficient activity); ATP (0.005-0.01 mM are sufficient to support full positive supercoiling); Polyethylene glycol (in presence of PEG 6000 the reaction becomes very fast and highly processive)
Molecular weight: 13200 Da (glycerol gradient sedimentation)
pH optimum: 7.9 (assay at)
Temperature optimum: 75 °C (ATP-dependent positive supercoiling)

Cortazar, T.M.; Coombs, G.H.; Walker, J. Leishmania panamensis: comparative inhibition of nuclear DNA topoisomerase II enzymes from promastigotes and human macrophages reveals anti-parasite selectivity of fluoroquinolones, flavonoids and pentamidine (2007), Exp. Parasitol., 116, 475-482.
Organisms: Homo sapiens, Leishmania panamensis
Inhibitors (-): Ciprofloxacin (40fold higher selectivity for Leishmania panamensis enzyme over human macrophage enzyme) [Homo sapiens, Leishmania panamensis]; coralyne (potent inhibitor of both human and leishmania panamensis enzyme) [Homo sapiens, Leishmania panamensis]; ellagic acid (15.7fold higher selectivity human macrophage for enzyme over Leishmania panamensis enzyme) [Homo sapiens, Leishmania panamensis]; enoxacin (592fold higher selelctivity for Leishmania panamensis enzyme over human macrophage enzyme) [Homo sapiens, Leishmania panamensis]; Pentamidine (17.6fold higher selectivity for Leishmania panamensis enzyme over human macrophage enzyme) [Homo sapiens, Leishmania panamensis]; quercetin (161fold higher selectivity for Leishmania panamensis enzyme over human macrophage enzyme) [Homo sapiens, Leishmania panamensis]
IC50: 0.0006 mM for quercetin (pH 8.0, 37°C) [Leishmania panamensis]; 0.0026 mM for enoxacin (pH 8.0, 37°C) [Leishmania panamensis]; 0.0263 mM for ellagic acid (pH 8.0, 37°C) [Homo sapiens]; 0.0329 mM for coralyne (pH 8.0, 37°C) [Leishmania panamensis]; 0.05 mM for Ciprofloxacin (pH 8.0, 37°C) [Leishmania panamensis]; 0.074 mM for coralyne (pH 8.0, 37°C) [Homo sapiens]; 0.0811 mM for Pentamidine (pH 8.0, 37°C) [Leishmania panamensis]; 0.0889 mM for quercetin (pH 8.0, 37°C) [Homo sapiens]; 0.413 mM for ellagic acid (pH 8.0, 37°C) [Leishmania panamensis]; 1.426 mM for Pentamidine (pH 8.0, 37°C) [Homo sapiens]; 1.485 mM for enoxacin (pH 8.0, 37°C) [Homo sapiens]; 1.999 mM for Ciprofloxacin (pH 8.0, 37°C) [Homo sapiens]
Source tissue: macrophage [Homo sapiens]

Jo, J.Y.; Gonzalez de Mejia, E.; Lila, M.A. Catalytic inhibition of human DNA topoisomerase II by interactions of grape cell culture polyphenols (2006), J. Agric. Food Chem., 54, 2083-2087.
Organisms: Homo sapiens
Inhibitors (-): epicatechin gallate; myricetin (potentiating interaction between inhibitors myricetin and resveratrol); procyanidin B2 (potentiating interactions between procyanidin B2 and epicatechin gallate, myricetin and resveratrol); resveratrol (potentiating interaction between inhibitors myricetin and resveratrol)
IC50: 0.000029 mM for epicatechin gallate (pH 8.0, 37°C); 0.000039 mM for myricetin (pH 8.0, 37°C); 0.0045 mM for procyanidin B2 (pH 8.0, 37°C); 0.0657 mM for resveratrol (pH 8.0, 37°C)

Mueller-Planitz, F.; Herschlag, D. Interdomain communication in DNA topoisomerase II. DNA binding and enzyme activation (2006), J. Biol. Chem., 281, 23395-23404.
Organisms: Saccharomyces cerevisiae
Substrates and products: G-DNA binds with higher affinity than T-DNA. enzyme with only G-DNA bound is competent to cleave DNA and the ATPase activity of enzyme solely bound to G-DNA is partially stimulated. Full stimulation requires binding of T-DNA
kcat: 0.23 s-1 for ATP (wild-type, pH 7.5); 0.28 s-1 for ATP (mutant Y782F, pH 7.5); 5.6 s-1 for ATP (mutant Y782F, presence of 68 bp DNA duplex, pH 7.5); 7.2 s-1 for ATP (wild-type, presence of 68 bp DNA duplex, pH 7.5)
Variants: Y782F (mutation within the G-DNA binding site. Mutation affects DNA cleavage but has negligible effects on steady state ATP hydrolysis)
Cloning: expression of full-length Saccharomyces cerevisiae topoisomerase II fused to an intein and a chitin binding domain affinity tag in the yeast strain BCY123

Lyu, Y.L.; Lin, C.P.; Azarova, A.M.; Cai, L.; Wang, J.C.; Liu, L.F. Role of topoisomerase IIbeta in the expression of developmentally regulated genes (2006), Mol. Cell. Biol., 26, 7929-7941.
Organisms: Mus musculus
Natural substrates and products: role of enzyme in activation/repression of developmentally regulated genes at late stages of neuronal differentiation
Source tissue: neuron (together with histone deacetylase 2, preferential expression of enzyme in neurons which are in their later stages of differentiation)
Variants: generation of transcription profiles of wild-type and enzyme knock-out mouse embryos. Only 1-4% of genes are affected in the mutant, but the expression of nearly 30% of developmentally regulated genes is either up- or down-regulated. The expression of genes encoding general cell growth functions and early differentiation markers is not affected

Buhler, C.; Gadelle, D.; Forterre, P.; Wang, J.C.; Bergerat, A. Reconstitution of DNA topoisomerase VI of the thermophilic archaeon Sulfolobus shibatae from subunits separately overexpressed in Escherichia coli (1998), Nucleic Acids Res., 26, 5157-5162.
Organisms: Saccharolobus shibatae
Substrates and products: DNA + ATP -> ? (DNA topoisomerase VI relaxes both negatively and positively supercoiled DNA in the presence of ATP and has no DNA supercoiling activity)
Subunits: tetramer (2 * 47000 + 2 * 60000)
Molecular weight: 47000 Da (2 * 47000 + 2 * 60000); 60000 Da (2 * 47000 + 2 * 60000)
Cloning: overexpression in Escherichia coli. The A subunit exhibits clusters of arginines encoded by rare codons in Escherichia coli. The expression of this protein requires the coexpression of the minor Escherichia coli arginyl tRNA which reads AGG and AGA codons. The A subunit expressed in Escherichia coli is obtained from inclusion bodies after denaturation and renaturation. The B subunit is overexpressed in Escherichia coli and purified in soluble form. When purified B subunit is added to the renatured A subunit, ATP-dependent relaxation and decatenation activities of the hyperthermophilic DNA topoisomerase are reconstituted. The reconstituted recombinant enzyme exhibits a specific activity similar to the enzyme purified from Sulfolobus shibatae. It catalyzes transient double-strain cleavage of DNA and becomes covalently attached to the ends of the cleaved DNA
Purification: purification of the two recombinant subunits of Sulfolobus shibatae Topo IV from Escherichia coli

Mueller-Planitz, F.; Herschlag, D. DNA topoisomerase II selects DNA cleavage sites based on reactivity rather than binding affinity (2007), Nucleic Acids Res., 35, 3764-3773.
Organisms: Saccharomyces cerevisiae
Substrates and products: the sequence that defines a cleavage site resides within the central 20 bp of a dNA duplex. The DNA affinity does not correlate with the ability of the enzyme to cleave DNA. The binding step does not contribute significantly to the selection mechanism
Cloning: expression of full-length Saccharomyces cerevisiae topoisomerase II fused to an intein and a chitin binding domain affinity tag in the yeast strain BCY123

Linka, R.M.; Porter, A.C.; Volkov, A.; Mielke, C.; Boege, F.; Christensen, M.O. C-terminal regions of topoisomerase IIalpha and IIbeta determine isoform-specific functioning of the enzymes in vivo (2007), Nucleic Acids Res., 35, 3810-3822.
Organisms: Homo sapiens
Variants: exchange of the two divergent C-terminal regions of the isoforms IIalpha and IIbeta. Complementation of a conditional isoform IIalpha knock-out mutant cell is fully supported by all enzymes bearing the alpha C-terminal regions. The alpha C-terminal regions also promotes chromosome binding of both enzyme cores. enzymes bearing the beta C-terminal core support proliferation only rarely and when expressed at unusually high levels

Azarova, A.M.; Lyu, Y.L.; Lin, C.P.; Tsai, Y.C.; Lau, J.Y.; Wang, J.C.; Liu, L.F. Roles of DNA topoisomerase II isozymes in chemotherapy and secondary malignancies (2007), Proc. Natl. Acad. Sci. USA, 104, 11014-11019.
Organisms: Mus musculus
Inhibitors (-): etoposide (cytotoxicity of inhibitor is mainly dependent on enzyme isoform 2alpha)
Application: medicine (mouse skin carcinogenesis model, the incidence of VP-16-induced melanomas in the skin of 7,12-dimethylbenz[a]anthracene-treated mice is found to be significantly higher in wild-type than in skin-specific isoform 2beta-knockout mice. Etoposide-induced DNA sequence rearrangements and double-strand breaks are found to be isoform 2beta-dependent and preventable by cotreatment with a proteasome inhibitor. The cytotoxicity of etoposide in wild-type cells is mainly dependent on enzyme isoform 2alpha)

Smiley, R.D.; Collins, T.R.; Hammes, G.G.; Hsieh, T.S. Single-molecule measurements of the opening and closing of the DNA gate by eukaryotic topoisomerase II (2007), Proc. Natl. Acad. Sci. USA, 104, 4840-4845.
Organisms: Drosophila melanogaster
Reaction and mechanism: ATP-dependent breakage, passage and rejoining of double-stranded DNA (the DNA substrate undergoes an enzyme-mediated transition between a closed and open state in the presence of ATP. Transition has comparable rate constants for both the opening and closing reaction during steady-state ATP hydrolysis, with an apparent equilibrium constant near unity. The open and closed states do not interconvert at a measurable rate)
Cloning: N-terminal hexahistidine tag, expressed in yeast

Hassan, G.S.; Farag, N.A.; Hegazy, G.H.; Arafa, R.K. Design and synthesis of novel benzopyran-2-one derivatives of expected antimicrobial activity through DNA gyrase-B inhibition (2008), Arch. Pharm., 341, 725-733.
Organisms: Bacillus subtilis, Candida albicans, Micrococcus luteus, Staphylococcus aureus, Escherichia coli
Substrates and products: supercoiled DNA + ATP + H2O -> catenated DNA networks + ADP + phosphate [Staphylococcus aureus, Bacillus subtilis, Micrococcus luteus, Candida albicans, Escherichia coli]
Cofactors: ATP [Staphylococcus aureus, Bacillus subtilis, Micrococcus luteus, Candida albicans, Escherichia coli]
Inhibitors (-): 1-(4-nitrobenzylidene)-2-(2-oxo-4-phenyl-2H-benzo[b]pyran-7-yloxy)acetohydrazide [Bacillus subtilis, Candida albicans, Escherichia coli, Staphylococcus aureus]; 1-(benzylidene)-2-(2-oxo-4-phenyl-2H-benzo[b]pyran-7-yloxy)acetohydrazide [Bacillus subtilis]; 2-(furan-2-yl)-3-[2-oxo-4-phenyl-2H-benzo[b]pyran-7-yloxyacetamido]-thiazolidin-4-one [Bacillus subtilis, Escherichia coli]; 3-acetyl-2-(4-methoxyphenyl)-5-(2-oxo-4-phenyl-2H-benzo[b]pyran-7-yloxymethyl)-1,3,4-(2H)-oxadiazole [Staphylococcus aureus]; 3-chloro-4-(4-nitrophenyl)-1-[(2-oxo-4-phenyl-2H-benzo[b]pyran-7-yloxy)acetamido] azetidin-2-one [Escherichia coli, Staphylococcus aureus]; 3-chloro-4-phenyl-1-[(2-oxo-4-phenyl-2H-benzo[b]pyran-7-yloxy)acetamido]azetidin-2-one [Bacillus subtilis]; 4-chloro-5-(4-nitrophenyl)-1-[(2-oxo-4-phenyl-2H-benzo[b]pyran-7-yloxy)acetamido] pyrrolidin-2-one [Bacillus subtilis]; 4-chloro-5-phenyl-1-[(2-oxo-4-phenyl-2H-benzo[b]pyran-7-yloxy)acetamido]pyrrolidin-2-one [Staphylococcus aureus]; Amphotericin B [Candida albicans]; not inhibited by 3-chloro-4-(4-nitrophenyl)-1-[(2-oxo-4-phenyl-2H-benzo[b]pyran-7-yloxy)acetamido] azetidin-2-one, 4-chloro-5-phenyl-1-[(2-oxo-4-phenyl-2H-benzo[b]pyran-7-yloxy)acetamido]pyrrolidin-2-one, 4-chloro-5-(4-chlorophenyl)-1-[(2-oxo-4-phenyl-2H-benzo[b]pyran-7-yloxy)acetamido] pyrrolidin-2-one, 3-acetyl-2-(furan-2-yl)-5-(2-oxo-4-phenyl-2H-benzo[b]pyran-7-yloxymethyl)-1,3,4-(2H)-oxadiazole, 3-acetyl-2-(4-methoxyphenyl)-5-(2-oxo-4-phenyl-2H-benzo[b]pyran-7-yloxymethyl)-1,3,4-(2H)-oxadiazole, and amphotericin B [Bacillus subtilis]; not inhibited by 1-(benzylidene)-2-(2-oxo-4-phenyl-2H-benzo[b]pyran-7-yloxy)acetohydrazide, 3-chloro-4-phenyl-1-[(2-oxo-4-phenyl-2H-benzo[b]pyran-7-yloxy)acetamido]azetidin-2-one, 3-chloro-4-(4-nitrophenyl)-1-[(2-oxo-4-phenyl-2H-benzo[b]pyran-7-yloxy)acetamido] azetidin-2-one, 4-chloro-5-(furan-2-yl)-1-[(2-oxo-4-phenyl-2H-benzo[b]pyran-7-yloxy)acetamido] pyrrolidin-2-one, 4-chloro-5-phenyl-1-[(2-oxo-4-phenyl-2H-benzo[b]pyran-7-yloxy)acetamido]pyrrolidin-2-one, 4-chloro-5-(4-chlorophenyl)-1-[(2-oxo-4-phenyl-2H-benzo[b]pyran-7-yloxy)acetamido] pyrrolidin-2-one, 4-chloro-5-(4-nitrophenyl)-1-[(2-oxo-4-phenyl-2H-benzo[b]pyran-7-yloxy)acetamido] pyrrolidin-2-one, 3-acetyl-2-(furan-2-yl)-5-(2-oxo-4-phenyl-2H-benzo[b]pyran-7-yloxymethyl)-1,3,4-(2H)-oxadiazole, 3-acetyl-2-(4-methoxyphenyl)-5-(2-oxo-4-phenyl-2H-benzo[b]pyran-7-yloxymethyl)-1,3,4-(2H)-oxadiazole, 2-(furan-2-yl)-3-[2-oxo-4-phenyl-2H-benzo[b]pyran-7-yloxyacetamido]-thiazolidin-4-one, and tetracycline [Candida albicans]; not inhibited by 1-(benzylidene)-2-(2-oxo-4-phenyl-2H-benzo[b]pyran-7-yloxy)acetohydrazide, 3-chloro-4-phenyl-1-[(2-oxo-4-phenyl-2H-benzo[b]pyran-7-yloxy)acetamido]azetidin-2-one, 4-chloro-5-(furan-2-yl)-1-[(2-oxo-4-phenyl-2H-benzo[b]pyran-7-yloxy)acetamido] pyrrolidin-2-one 4a4-chloro-5-phenyl-1-[(2-oxo-4-phenyl-2H-benzo[b]pyran-7-yloxy)acetamido]pyrrolidin-2-one, 4-chloro-5-(4-chlorophenyl)-1-[(2-oxo-4-phenyl-2H-benzo[b]pyran-7-yloxy)acetamido] pyrrolidin-2-one, 4-chloro-5-(4-nitrophenyl)-1-[(2-oxo-4-phenyl-2H-benzo[b]pyran-7-yloxy)acetamido] pyrrolidin-2-one, 3-acetyl-2-(furan-2-yl)-5-(2-oxo-4-phenyl-2H-benzo[b]pyran-7-yloxymethyl)-1,3,4-(2H)-oxadiazole, 3-acetyl-2-(4-methoxyphenyl)-5-(2-oxo-4-phenyl-2H-benzo[b]pyran-7-yloxymethyl)-1,3,4-(2H)-oxadiazole, and amphotericin B [Escherichia coli]; not inhibited by 1-(benzylidene)-2-(2-oxo-4-phenyl-2H-benzo[b]pyran-7-yloxy)acetohydrazide, 3-chloro-4-phenyl-1-[(2-oxo-4-phenyl-2H-benzo[b]pyran-7-yloxy)acetamido]azetidin-2-one, 4-chloro-5-(4-chlorophenyl)-1-[(2-oxo-4-phenyl-2H-benzo[b]pyran-7-yloxy)acetamido] pyrrolidin-2-one, 4-chloro-5-(4-nitrophenyl)-1-[(2-oxo-4-phenyl-2H-benzo[b]pyran-7-yloxy)acetamido] pyrrolidin-2-one, 3-acetyl-2-(furan-2-yl)-5-(2-oxo-4-phenyl-2H-benzo[b]pyran-7-yloxymethyl)-1,3,4-(2H)-oxadiazole, 2-(furan-2-yl)-3-[2-oxo-4-phenyl-2H-benzo[b]pyran-7-yloxyacetamido]-thiazolidin-4-one, and amphotericin B [Staphylococcus aureus]; tetracycline [Bacillus subtilis, Escherichia coli, Staphylococcus aureus]
Inhibitors (-): y, Namen korrigieren: 4-chloro-5-(furan-2-yl)-1-[(2-oxo-4-phenyl-2H-benzo[b]pyran-7-yloxy)acetamido]pyrrolidin-2-one [Bacillus subtilis, Staphylococcus aureus]

Choi, J.Y.; Seo, C.S.; Zheng, M.S.; Lee, C.S.; Son, J.K. Topoisomerase I and II inhibitory constituents from the bark of Tilia amurensis (2008), Arch. Pharm. Res., 31, 1413-1418.
Organisms: Homo sapiens
Substrates and products: supercoiled pBR 322 plasmid DNA + ATP + H2O -> relaxed pBR 322 plasmid DNA + ADP + phosphate
Cofactors: ATP
Inhibitors (-): (-)-epicatechin (98% inhibition at 0.1 mM); (9S,12S,13S)-trihydroxy-(10E)-octadecenoic acid (97% inhibition at 0.1 mM); 6-methoxy-7,8-methylenedioxycoumarin (57% inhibition at 0.1 mM); etoposide (78% inhibition at 0.1 mM); lyoniside (12% inhibition at 0.1 mM); nudiposide (9% inhibition at 0.1 mM); scopoletin (16% inhibition at 0.1 mM)

Mackay, H.; Brown, T.; Sexton, J.S.; Kotecha, M.; Nguyen, B.; Wilson, W.D.; Kluza, J.; Savic, B.; OHare, C.; Hochhauser, D.; Lee, M.; Hartley, J.A. Targeting the inverted CCAAT Box-2 of the topoisomerase IIalpha gene: DNA sequence selective recognition by a polyamide-intercalator as a staggered dimer (2008), Bioorg. Med. Chem., 16, 2093-2102.
Organisms: Mus musculus
Substrates and products: supercoiled DNA + ATP + H2O -> catenated DNA networks + ADP + phosphate
Cofactors: ATP
Source tissue: NIH-3T3 cell

Kim, J.S.; Rhee, H.K.; Park, H.J.; Lee, S.K.; Lee, C.O.; Park Choo, H.Y. Synthesis of 1-/2-substituted-[1,2,3]triazolo[4,5-g]phthalazine-4,9-diones and evaluation of their cytotoxicity and topoisomerase II inhibition (2008), Bioorg. Med. Chem., 16, 4545-4550.
Organisms: Homo sapiens
Substrates and products: supercoiled DNA + ATP + H2O -> catenated DNA networks + ADP + phosphate
Cofactors: ATP
Inhibitors (-): 1-(4-methoxybenzyl)-1H-[1,2,3]triazolo[4,5-g]-phthalazine-4,9-dione; 1-ethyl-1H-[1,2,3]triazolo[4,5-g]phthalazine-4,9-dione; 1-iso-butyl-1H-[1,2,3]triazolo[4,5-g]phthalazine-4,9-dione; 1-iso-propyl-1H-[1,2,3]triazolo[4,5-g]phthalazine-4,9-dione; 1-methyl-1H-[1,2,3]triazolo[4,5-g]phthalazine-4,9-dione; 1-n-butyl-1H-[1,2,3]triazolo[4,5-g]phthalazine-4,9-dione; 1-n-propyl-1H-[1,2,3]triazolo[4,5-g]phthalazine-4,9-dione; 1H-[1,2,3]triazolo[4,5,-g]phthalazine-4,9-dione; 2-ethyl-2H-[1,2,3]triazolo[4,5-g]phthalazine-4,9-dione; 2-iso-butyl-2H-[1,2,3] triazolo[4,5-g]phthalazine-4,9-dione; 2-iso-propyl-2H-[1,2,3]triazolo[4,5-g]phthalazine-4,9-dione; 2-methyl-2H-[1,2,3]triazolo[4,5-g]phthalazine-4,9-dione; 2-n-butyl-2H-[1,2,3] triazolo[4,5-g]phthalazine-4,9-dione; 2-n-propyl-2H-[1,2,3] triazolo[4,5-g]phthalazine-4,9-dione; doxorubicin; etoposide
IC50: 0.0194 mM for 2-iso-butyl-2H-[1,2,3] triazolo[4,5-g]phthalazine-4,9-dione (in 50 mM Tris-HCl, pH 8, 120 mM KCl, 10 mM MgCl2, 0.5 mM ATP, 0.5 mM dithiothreitol, 0.03 mg/ml bovine serum albumin, at 37°C); 0.0286 mM for 1-(4-methoxybenzyl)-1H-[1,2,3]triazolo[4,5-g]-phthalazine-4,9-dione (in 50 mM Tris-HCl, pH 8, 120 mM KCl, 10 mM MgCl2, 0.5 mM ATP, 0.5 mM dithiothreitol, 0.03 mg/ml bovine serum albumin, at 37°C); 0.0298 mM for 1-iso-butyl-1H-[1,2,3]triazolo[4,5-g]phthalazine-4,9-dione (in 50 mM Tris-HCl, pH 8, 120 mM KCl, 10 mM MgCl2, 0.5 mM ATP, 0.5 mM dithiothreitol, 0.03 mg/ml bovine serum albumin, at 37°C); 0.0333 mM for 1-iso-propyl-1H-[1,2,3]triazolo[4,5-g]phthalazine-4,9-dione (in 50 mM Tris-HCl, pH 8, 120 mM KCl, 10 mM MgCl2, 0.5 mM ATP, 0.5 mM dithiothreitol, 0.03 mg/ml bovine serum albumin, at 37°C); 0.039 mM for 1-methyl-1H-[1,2,3]triazolo[4,5-g]phthalazine-4,9-dione (in 50 mM Tris-HCl, pH 8, 120 mM KCl, 10 mM MgCl2, 0.5 mM ATP, 0.5 mM dithiothreitol, 0.03 mg/ml bovine serum albumin, at 37°C); 0.0432 mM for 1-n-butyl-1H-[1,2,3]triazolo[4,5-g]phthalazine-4,9-dione (in 50 mM Tris-HCl, pH 8, 120 mM KCl, 10 mM MgCl2, 0.5 mM ATP, 0.5 mM dithiothreitol, 0.03 mg/ml bovine serum albumin, at 37°C); 0.0444 mM for 2-n-propyl-2H-[1,2,3] triazolo[4,5-g]phthalazine-4,9-dione (in 50 mM Tris-HCl, pH 8, 120 mM KCl, 10 mM MgCl2, 0.5 mM ATP, 0.5 mM dithiothreitol, 0.03 mg/ml bovine serum albumin, at 37°C); 0.049 mM for 1-n-propyl-1H-[1,2,3]triazolo[4,5-g]phthalazine-4,9-dione (in 50 mM Tris-HCl, pH 8, 120 mM KCl, 10 mM MgCl2, 0.5 mM ATP, 0.5 mM dithiothreitol, 0.03 mg/ml bovine serum albumin, at 37°C); 0.0528 mM for 1H-[1,2,3]triazolo[4,5,-g]phthalazine-4,9-dione (in 50 mM Tris-HCl, pH 8, 120 mM KCl, 10 mM MgCl2, 0.5 mM ATP, 0.5 mM dithiothreitol, 0.03 mg/ml bovine serum albumin, at 37°C); 0.0545 mM for 2-iso-propyl-2H-[1,2,3]triazolo[4,5-g]phthalazine-4,9-dione (in 50 mM Tris-HCl, pH 8, 120 mM KCl, 10 mM MgCl2, 0.5 mM ATP, 0.5 mM dithiothreitol, 0.03 mg/ml bovine serum albumin, at 37°C); 0.0556 mM for 2-methyl-2H-[1,2,3]triazolo[4,5-g]phthalazine-4,9-dione (in 50 mM Tris-HCl, pH 8, 120 mM KCl, 10 mM MgCl2, 0.5 mM ATP, 0.5 mM dithiothreitol, 0.03 mg/ml bovine serum albumin, at 37°C); 0.0556 mM for 1-ethyl-1H-[1,2,3]triazolo[4,5-g]phthalazine-4,9-dione (in 50 mM Tris-HCl, pH 8, 120 mM KCl, 10 mM MgCl2, 0.5 mM ATP, 0.5 mM dithiothreitol, 0.03 mg/ml bovine serum albumin, at 37°C); 0.0615 mM for 2-ethyl-2H-[1,2,3]triazolo[4,5-g]phthalazine-4,9-dione (in 50 mM Tris-HCl, pH 8, 120 mM KCl, 10 mM MgCl2, 0.5 mM ATP, 0.5 mM dithiothreitol, 0.03 mg/ml bovine serum albumin, at 37°C); 0.0648 mM for 2-n-butyl-2H-[1,2,3] triazolo[4,5-g]phthalazine-4,9-dione (in 50 mM Tris-HCl, pH 8, 120 mM KCl, 10 mM MgCl2, 0.5 mM ATP, 0.5 mM dithiothreitol, 0.03 mg/ml bovine serum albumin, at 37°C); 0.0929 mM for etoposide (in 50 mM Tris-HCl, pH 8, 120 mM KCl, 10 mM MgCl2, 0.5 mM ATP, 0.5 mM dithiothreitol, 0.03 mg/ml bovine serum albumin, at 37°C)
Source tissue: A-549 cell; HCT-15 cell; HL-60 cell; HT-1080 cell; SK-MEL-2 cell; SKOV-3 cell; SNU-638 cell; XF-498 cell

Filosa, R.; Peduto, A.; Micco, S.D.; Caprariis, P.; Festa, M.; Petrella, A.; Capranico, G.; Bifulco, G. Molecular modelling studies, synthesis and biological activity of a series of novel bisnaphthalimides and their development as new DNA topoisomerase II inhibitors (2009), Bioorg. Med. Chem., 17, 13-24.
Organisms: Homo sapiens
Substrates and products: supercoiled DNA + ATP + H2O -> catenated DNA networks + ADP + phosphate
Cofactors: ATP
Inhibitors (-): amonafide; DMP 840 (synonym bisnafide); LU 79553 (synonym elinafide); mitonafide; N,N'-bis[2-(5-nitro-1,3-dioxo-2,3-dihydro-1H-benz[de]-isoquinolin-2-yl)]butylaminoethyl-2-propanediamine; N,N'-bis[2-(5-nitro-1,3-dioxo-2,3-dihydro-1H-benz[de]-isoquinolin-2-yl)]propane-2-ethanediamine
Source tissue: colonic cancer cell; HT-29 cell

Chene, P.; Rudloff, J.; Schoepfer, J.; Furet, P.; Meier, P.; Qian, Z.; Schlaeppi, J.M.; Schmitz, R.; Radimerski, T. Catalytic inhibition of topoisomerase II by a novel rationally designed ATP-competitive purine analogue (2009), BMC Chem. Biol., 9, 1-16.
Organisms: Homo sapiens
Substrates and products: supercoiled DNA + ATP + H2O -> catenated DNA networks + ADP + phosphate
Cofactors: ATP
Inhibitors (-): doxorubicin; ICRF-193
IC50: 0.0002 mM for ICRF-193 (at 37°C)
Localisation: nucleus
Source tissue: breast cancer cell (with a mutation in gene BRCA1); HCC-1937 cell; HL-60 cell
Cloning: topoisomerase II alpha is expressed in Sf21 cells
Purification: His-Trap HP affinity column chromatography, StrepTactin column chromatography, and SPX200 gel filtration

Reymann, S.; Borlak, J. Topoisomerase II inhibition involves characteristic chromosomal expression patterns (2008), BMC Genomics, 9, 324.
Organisms: Homo sapiens, Mus musculus
Substrates and products: supercoiled DNA + ATP + H2O -> catenated DNA networks + ADP + phosphate [Mus musculus, Homo sapiens]
Cofactors: ATP [Mus musculus, Homo sapiens]
Inhibitors (-): Aroclor 1254 [Homo sapiens]; c-Myc [Mus musculus]; doxorubicin [Homo sapiens]; etoposide [Mus musculus]; trovafloxacin [Homo sapiens]
Source tissue: hepatocyte [Homo sapiens]; lymphoma cell [Mus musculus]

Terry, S.Y.; Riches, A.C.; Bryant, P.E. A role for topoisomerase II alpha in the formation of radiation-induced chromatid breaks (2008), Br. J. Cancer, 99, 670-674.
Organisms: Homo sapiens
Natural substrates and products: indirect involvement of topoisomerase II alpha in the formation of radiation-induced chromatid breaks from DNA double-strand breaks, topoisomerase II alpha is a possible factor in the inter-individual variation in chromatid radiosensitivity
Substrates and products: supercoiled DNA + ATP + H2O -> catenated DNA networks + ADP + phosphate
Cofactors: ATP
Source tissue: HL-60 cell; HL-60/MX-2 cell

Enzyme: EC 5.6.2.2: DNA topoisomerase (ATP-hydrolysing).
Yamada 2006, Protein: topoisomerase II, commercial product
Rhee 2007, Protein: recombinant topoisomerase II
Basnet 2007, Names used: DNA Topo II; topo II; Topoisomerase II
Bender 2007b, Protein: isoform topoisomerase IIalpha
Lyu 2006, Protein: isoform topoisomerase IIbeta
Buhler 1998, Protein: top6A (O05208), top6B (O05207) (type II DNA topoisomerase VI subunit A and B)
Buhler 1998, Names used: DNA topoisomerase VI
Linka 2007, Protein: isoforms IIalpha and IIbeta
Azarova 2007, Protein: mouse skin carcinogenesis model, isoforms 2alpha, 2beta
Hassan 2008, Protein: gyrB (P0AES6) [Escherichia coli]
Hassan 2008, Names used: DNA gyrase-B [Staphylococcus aureus, Bacillus subtilis, Micrococcus luteus, Candida albicans, Escherichia coli]
Choi 2008, Names used: Topoisomerase II
Mackay 2008, Names used: topoIIalpha; topoisomerase IIalpha
Kim 2008, Names used: topo II; Topoisomerase II
Filosa 2009, Names used: DNA topoisomerase II; topo II
Chene 2009, Names used: Topo IIalpha (isoform); Topo IIbeta (isoform); Topoisomerase II
Reymann 2008, Names used: Topo IIalpha (isoform) [Mus musculus]; Topo IIbeta (isoform) [Mus musculus]; Topoisomerase II [Mus musculus, Homo sapiens]
Terry 2008, Names used: topoisomerase II alpha (isoform)